Pathway figure: Coordinated protein sorting, targeting and distribution in polarized cells
Paper: Coordinated protein sorting, targeting and distribution in polarized cells. Ira Mellman, et al. Nat Rev Mol Cell Biol. ;9(11):833-845. PMC3369829, Figure 1
Automatic matches of the figure's words to Homo sapiens gene names (unchecked): TG, CLTB, CLTA, CLTC

Caption: After synthesis in the endoplasmic reticulum (ER), membrane proteins are sorted into vesicles by the coatomer protein complex-II (COPII) machinery and delivered to the Golgi complex by vesicle-tethering and SNARE machineries. Intra-Golgi transport and retrograde transport from the Golgi to the ER are regulated by the COPI machinery. At the trans-Golgi network (TGN), proteins are sorted into vesicles by intrinsic sorting motifs and cytoplasmic adaptor complexes, and are transported along cytoskeletal elements to the plasma membrane. Protein delivery to the plasma membrane is mediated by vesicle-tethering and SNARE machineries. Some proteins (for example, ligand–receptor complexes) are internalized through another set of adaptors and delivered to an endosome (E), from which they might be recycled back to the plasma membrane.
